Organism: Escherichia coli K-12 MG1655
EC: 3.7.1.14
General function: Involved in catalytic activity
Specific function: Catalyzes the cleavage of the C5-C6 bond of 2-hydroxy-6- oxononadienedioate and 2-hydroxy-6-oxononatrienedioate, a dienol ring fission product of the bacterial meta-cleavage pathway for degradation of phenylpropionic acid

Reactions:
(2E,4Z)-2-hydroxy-6-oxonona-2,4-diene-1,9-dioate + Water => (2Z)-2-hydroxypenta-2,4-dienoate + Succinic acid + Hydrogen ion

Pathways:
Microbial metabolism in diverse environments (ec01120); Phenylalanine metabolism (ec00360)

Metabolites:
2-Hydroxy-2,4-pentadienoate; 2-Hydroxy-6-ketononadienedicarboxylate; 2-Hydroxy-6-ketononatrienedioate; Fumaric acid; Hydrogen ion; Succinic acid; Water

Gene Ontology:
Function: catalytic activity

References:
PMID 9278503, PMID 15663942, PMID 9098055, PMID 16738553, PMID 17029402, PMID 15663941

Protein: 2-hydroxy-6-oxononadienedioate/2-hydroxy-6-oxononatrienedioate hydrolase (mhpC, b0349, UniProt P77044); also called 2-hydroxy-6-ketonona-2,4-diene-1,9-dioic acid 5,6-hydrolase, 2-hydroxy-6-oxonona-2,4,7-triene-1,9-dioic acid 5,6-hydrolase, 2-hydroxy-6-oxonona-2,4-diene-1,9-dioic acid 5,6-hydrolase